Metabolic fates of Se in phototrophic organisms (plants and algae)
Selenium Interactions with Algae: Chemical Processes at Biological Uptake Sites, Bioaccumulation, and Intracellular Metabolism. Dominic E. Ponton, et al. Plants (Basel). 2020 Apr;9(4):528. PMC7238072, F8

Schematic representation of the metabolic fates of Se in phototrophic organisms (plants and algae). (1) Selenate (Se(VI)) and selenite (Se(IV)) are the main forms of Se in aquatic environment taken up by algae. Once they have entered the cytosol, both ions are transported to the chloroplasts to be incorporated into selenocysteine (SeCys). (2) SeCys can be produced from Se(VI) through the sulfur assimilation pathway, which involves the enzymes Adenosine Triphosphate (ATP) Sulfurylase (ATPS), Adenosine Phosphosulfate Reductase (APR), and Sulfite Reductase (SiR). (3) Activated Se(VI) (Adenosine Phosphoselenate, APSe) can be phosphorylated by Adenosine Phosphosulfate (APS) Kinase (APSK) to produce Phosphoadenosine Phosphoselenate (PAPSe), which is a precursor of secondary Se-containing metabolites. (4) Se(IV) can be converted to SeCys directly by Selenomethyl Transferase (SMT). (5) Alternative pathway of Se(IV) reduction and SeCys synthesis involves glutathione (GSH), with selenodiglutathione (GS-Se-SG) produced as an intermediate. (6) SeCys can be methylated by Selenocysteine Methyl Transferase (SeCysMT) to form Methyl Seleno Cysteine (MeSeCys), which can be further converted to Dimethyl Diselenenide (DMDSe) through the action of Homocysteine Methyl transferase. SeCys can be transported outside the chloroplast and be either (7) methylated to produce MetSeCys and DMDSe or (8) incorporated into proteins (via a specific mechanisms in Se-requiring microalgae). SeCys in the chloroplast can be converted to Selenohomocysteine, which is then transformed into Selenomethionine (SeMet) once delivered to the cytosol. (9) SeMet can be methylated to produce Methylselenomethionine (MeSeMet), which is further converted to Dimethyl Selenide (DMSe) by either (10) methyl methionine hydrolase or (11) Dimethylselenopropionate lyase (DMSP lyase). SeCys can also be broken into Alanine (Ala) and elemental Se (Se0) by the activity of Selenocysteine lyase (SL). OAS: O-acetyl serine, OASTL/CS: OAS Thiol lyase/ Cysteine synthase, S-MeSeGS: S-Methyl-selenoglutathione, ϒECS: γGlutamyl Cysteine Synthetase, GluMeSeCys: Glutamylmethylselenocysteine, MMT: Methionine Methyl Transferase, DMSP: Dimethylselenopropionate, MeSeCysSeO: Methylselenocysteine Selenooxide, MSe: Methaneseleniol.
